Caption: Simplified schema of metabolic pathways during acute hypoglycemia in the developing hippocampus. Substrates that support energy metabolism via the tricarboxylic acid (TCA) cycle during neuroglycopenia are highlighted. The figure also includes information on the generation of ATP, NADH or FADH2. Once glycogen, lactate and β-hydroxybutyrate are significantly depleted, glutamine and glutamate become the major sources of carbon for supporting TCA cycle. In neurons, glutamine is readily converted by the phosphate-activated glutaminase (PAG) to glutamate, which then enters the TCA cycle. Glutamate generates α-ketoglutarate from two pathways: via aspartate aminotransferase (ATT) pathway (blue) or glutamate dehydrogenase (GDH) pathway (black). The former pathway produces aspartate in a stoichiometric amount. The latter pathway allows complete oxidation of glutamate. However, this reaction requires a continuous supply of pyruvate. The conversion of malate into pyruvate through the malic enzyme (ME) is probably the primary pyruvate recycling pathway. Pyruvate recycling from oxaloacetate via phosphoenolpyruvate carboxykinase (PEPCK) reaction is less likely under the compromised energy status during hypoglycemia. Even though GABA can support energy production by producing succinate via GABA transaminase (GABA-T) and succinate-semialdehyde dehydrogenase (SSDH) reactions, the contribution is likely to be minor.
Paper: Neurochemical Changes in the Developing Rat Hippocampus During Prolonged Hypoglycemia. Raghavendra Rao, et al. J Neurochem. ;114(3):728-738. PMC2910187, F7
Pathway figure: Simplified schema of metabolic pathways during acute hypoglycemia in the developing hippocampus
